TNKS2 (Homo sapiens): relations recorded in Comparative Toxicogenomics Database
Pathway Commons computed the links between genes from records about chemicals. Many just mean that two genes share a chemical or a treatment in the cited papers.

TNKS2 has its expression controlled by NOG [PMID 27188386].
TNKS2 has its state changed by AQP7 [PMID 11972053, 32406909]; AQP9 [PMID 11972053, 19341753, 32406909]; AS3MT [PMID 28537708, 32406909]; CTSL [PMID 23968587, 32406909]; CXCL8 [PMID 25435355, 28238931]; GSTO1 [PMID 16930657, 32406909]; HSPA1A [PMID 25435355, 31730894]; PNP [PMID 12928150, 19248796, 32406909]; SLCO1B1 [PMID 16479312, 32406909].
TNKS2 is affected by 2,3,7,8-tetrachlorodibenzodioxine [PMID 17101203, 21215274]; Lactic Acid [PMID 30851411]; Resveratrol [PMID 23557933]; XAV939; aflatoxin B1 [PMID 27153756]; arsenite(3-) [PMID 32406909]; benzo[a]pyrene [PMID 25435355]; benzo[a]pyrene diol epoxide I [PMID 19150397]; cyclosporin A [PMID 20106945]; dicrotophos [PMID 28302478]; dorsomorphin [PMID 27188386]; ethyl methanesulfonate [PMID 23649840]; geldanamycin [PMID 26705709]; methyl methanesulfonate [PMID 23649840]; methylmercury chloride [PMID 20864626, 26272509, 27188386]; rucaparib; sodium arsenite [PMID 28595984]; succimer [PMID 26378955]; sunitinib [PMID 31533062]; valproic acid [PMID 29154799].
TNKS2 is in a complex with G3BP1.